OptFlux repository model iVS941: Anaplerotic Reactions
Organism: Methanosarcina acetivorans C2A
2 reactions and 2 genes.
The model file names no subsystems; reactions are grouped by the subsystem or pathway that their identifiers have in BiGG, VMH, KEGG or MetaCyc, so a group may be only a fragment of its pathway.

reaction | equation | compartment | EC | gene rule | PMID
ME1_rev: malic enzyme | L Malate + NAD+ ⇌ CO2 + Nicotinamide adenine dinucleotide reduced + Pyruvate | cytosol | 1.1.1.38, 1.1.1.39 | MA_RS09010 | -
PPA: inorganic diphosphatase | H2O + Diphosphate → H + 2 Phosphate | cytosol | 3.6.1.1 | MA_RS13950 or MA_RS13950 | -

Genes: MA_RS09010, MA_RS13950